Compound: 2-Oxohexanoic acid
KEGG compound C00902
Also called: 2-Oxohexanoate; alpha-Ketocaproic acid

[Properties]
- Formula: C6H10O3
- Exact mass: 130.0630
- Mol weight: 130.14

[Reactions]
- L-Norleucine + 2-Oxoglutarate <=> 2-Oxohexanoic acid + L-Glutamate (R03053, EC 2.6.1.67)

[Classification]
- Compounds with biological roles > Organic acids > Carboxylic acids > 2-Oxocarboxylic acids
- Lipids > FA  Fatty acyls > FA01 Fatty Acids and Conjugates > FA0106 Oxo fatty acids

[Cross-references]
- CAS: 2492-75-3
- PubChem: 4157
- ChEBI: 17308 35177
- LIPIDMAPS: LMFA01060007
- PDB-CCD: 7N5[PDBj]
- J-GLOBAL: J206.093K
